Type: protein
Organism: Homo sapiens

Curated causal relations that act on it:
- ANK3 (Ankyrin-3) up-regulates the activity of [this protein] by binding.
  Evidence (PMID 17620337; Homo sapiens, HEK-293 cell): Ankyrin-G is a molecular partner of E-cadherin in epithelial cells and early embryos. Ankyrin-G also recruits beta-2-spectrin to E-cadherin-beta-catenin complexes, thus providing a direct connection between E-cadherin and the spectrin/actin skeleton.
- TGFBR1 (TGF-beta receptor type-1) up-regulates [this protein] by phosphorylation.
  Evidence (PMID 12543979; Homo sapiens): This suggests that, upon stimulation with tgf-beta1, phosphorylation of elf could induce a conformational change that reduces its affinity for ankyrin and tropomyosin and facilitates an association with smad3 and smad4 instead.
- CSNK2A1 (Casein kinase II subunit alpha) down-regulates [this protein] by phosphorylation at Ser2110 (PEPSTKVsEEAESQQ), Thr2159 (NGATEQRtSSKESSP).
  Evidence (PMID 17088250; Homo sapiens): We show here that the short c-terminal splice variant of betaii-spectrin (betaiisigma2) is a substrate for phosphorylation. In vitro, protein kinase ck2 phosphorylates ser-2110 and thr-2159 / phosphorylation of ?II?2 C-terminal fragment inhibits its interaction with ?II N-terminal fragment.
- PRKACA (cAMP-dependent protein kinase catalytic subunit alpha) down-regulates the activity of [this protein] by phosphorylation at Thr2159 (NGATEQRtSSKESSP).
  Evidence (PMID 17088250; in vitro): Short C-terminal splice variant of betaII-spectrin (betaIISigma2) is a substrate for phosphorylation. protein kinase A phosphorylates Thr-2159. Mammalian alphaII- and betaII-spectrin subunits form dimers that associate head to head with high affinity to form tetramers In vitro, protein kinase A phosphorylation of an active fragment of betaIISigma2 greatly reduced its interaction with alphaII-spectrin at the tetramerization site.
- PJA1 (E3 ubiquitin-protein ligase Praja-1) down-regulates [this protein] by ubiquitination.
  Evidence (PMID 16247473; Homo sapiens): The present study indicates that praja, a ring finger e3 ubiquitin ligase, interacts with elf and ubiquitinates it.

Regulated entity: SPTBN1
Identifier: Q01082
Protein name: Spectrin beta chain, non-erythrocytic 1